Reactions and enzymes of one metabolic pathway
1. cyanate + HCO3- + H+ = carbamate + CO2
   enzyme: no enzyme assigned; cyanase (EC 4.2.1.104) [Escherichia coli K-12 cynS; Arabidopsis thaliana CYN]
   note: first step of two-step reaction (see R10079, R03546+R07316)   bicarbonate is recycled (see R10092); This enzyme, which is found in bacteria and plants, is used to decompose cyanate, which can be used as the sole source of nitrogen [|CITS: [7768821][10801492]|. The reaction can be considered as the reverse of 'carbamate = cyanate + H2O', where this is assisted by reaction with bicarbonate and carbon dioxide |CITS: [3110153]|, and hence is classified in sub-subclass 4.2.1. Bicarbonate functions as a recycling substrate |CITS: [3110153]|.; natural substrates
   ids: KEGG R03546; MetaCyc R524-RXN; BRENDA BR48801
2. carbamate + H+ = NH3 + CO2
   enzyme: cyanase (EC 4.2.1.104) [Escherichia coli K-12 cynS; Arabidopsis thaliana CYN]; ureidoacrylate amidohydrolase (EC 3.5.1.110) [Escherichia coli K-12 rutB];  (EC SPONTANEOUS)
   note: spontaneous   the second step of two-step reaction (see R12625, R09980+R07316 / R12623, R12624+R07316 / R10079, R03546+R07316); natural substrates
   ids: KEGG R07316; MetaCyc RXN0-5222; BRENDA BR48802
Gene names in square brackets are Swiss-Prot proteins with that EC number.

Pathway: cyanate degradation (BRENDA pathway; reactions matched in BKMS-react)